SynGO synapse annotation of Pnkd
Organism: Mus musculus
Type: Gene Ontology causal activity model
Rationale: immuno-EM study on this protein shows cytosolic localisation of protein. Null mutant mice are using as (strong) control for non-specific reactivity.. Experimental description: In Fig2 legend: "Lowicryl postembedding electron microscopy was applied to localize PNKD in the neocortex of wild-type and Pnkd-/- mice."

Annotated activities:
1. activity of Pnkd [PMID 25730884]
   occurs in: presynaptic cytosol (part of neocortex) [PMID 25730884]

Gene products: Pnkd